Possible Homo sapiens genes, matched automatically to the figure's text: C2, C3, C6, C9, C7

Caption: Activation of the complement system in acute poststreptococcal glomerulonephritis. Streptococcal relationships with the complement system related to the pathogenesis of APSGN. Streptococcal interactions with the complement pathways are activating (arrows) and suppressing (“evasins” to protect bacterial virulence shown in interrupted lines with end blocks). Secreted evasins suppress the activation of several elements of the classic complement pathway, whereas surface-bound evasins block the action of complement on the bacterial surface by several means. The lectin complement pathway is initiated by interaction of polysaccharide ligands in the bacterial surface with pattern recognition molecules (MBL, ficolins, and collectins) that react with mannose-binding lectin–associated serine proteases (MASPs) and subsequently activates C4 and then C2 to form C4b2a (classic pathway C3 convertase). Generation of antifactor B autoantibodies may result from neoepitopes resulting from the interaction of the Streptococcus with the alternative complement pathway or from conformational epitopes shared between factor B and Streptococcus. Antifactor B autoantibodies play a major role in the activation of the alternative complement pathway in APSGN because stabilizes C3bBb (alternative pathway convertase) and maintains the amplification loop (circle) that regenerates C3 from the cleaved active C3b fragment. Consumption of C3 and increase in terminal complement components are a consequence of C3bBb activity. Complement activation is critical for the nephritogenic inflammatory reactivity of the streptococcal antigen-antibody complexes deposited in the glomerulus. C3(H2O), hydrolized C3; Endo O, endopeptidase O; Endo S, endopeptidase S; FH, complement Factor H; IdeS/Mac-1, Mac-2, Ig degrading enzyme with homology to the α-subunit of human Mac-1 and Mac-2 (CD11b/CD18, CR3); MAC, membrane attack complex.
Paper: Autoimmunity in Acute Poststreptococcal GN: A Neglected Aspect of the Disease. Bernardo Rodriguez-Iturbe. J Am Soc Nephrol. 2021 Mar;32(3):534-542. PMC7920173, F1
Pathway figure: Autoimmunity in Acute Poststreptococcal GN: A Neglected Aspect of the Disease
